Mastadenovirus E4 protein
KEGG ortholog K25259

[Pathways]
  Viral replication (map03240)

[Functional classification]
  KEGG Orthology (KO) > Brite Hierarchies > Viral protein families > Viral proteins
  Viral proteins > dsDNA viruses > Human adenovirus

[References]
  Sohn SY and Hearing P. Mechanism of Adenovirus E4-ORF3-Mediated SUMO Modifications. mBio 10:e00022-19 (2019) PMID:30808699
  Ahi YS et al. Adenoviral E4 34K protein interacts with virus packaging components and may serve as the putative portal. Sci Rep 7:7582 (2017) PMID:28790440
